Reaction catalysed:
- (6R)-L-erythro-5,6,7,8-tetrahydrobiopterin + L-tryptophan + O2 = 5-hydroxy-L-tryptophan + (4aS,6R)-4a-hydroxy-L-erythro-5,6,7,8-tetrahydrobiopterin
Rhea reactions: (6R)-L-erythro-5,6,7,8-tetrahydrobiopterin + L-tryptophan + O2 = 5-hydroxy-L-tryptophan + (4aS,6R)-4a-hydroxy-L-erythro-5,6,7,8-tetrahydrobiopterin (RHEA:16709)
Cofactors recorded on its proteins: Fe(2+) (14)
Pathways recorded on its proteins:
- Aromatic compound metabolism; serotonin biosynthesis; serotonin from L-tryptophan (11)
- Amino-acid degradation; L-phenylalanine degradation; acetoacetate and fumarate from L-phenylalanine (3)

Swiss-Prot proteins (14 in 11 organisms):
- Caenorhabditis elegans: pah-1 (P90925)
- Dictyostelium discoideum (Social amoeba): pah (Q54XS1)
- Drosophila melanogaster (Fruit fly): Hn (P17276)
- Equus caballus (Horse): TPH2 (Q0EAB8)
- Gallus gallus (Chicken): TPH1 (P70080)
- Homo sapiens (Human): TPH1 (P17752), TPH2 (Q8IWU9)
- Macaca mulatta (Rhesus macaque): TPH2 (Q2HZ26)
- Mus musculus (Mouse): Tph1 (P17532), Tph2 (Q8CGV2)
- Oryctolagus cuniculus (Rabbit): TPH1 (P17290)
- Rattus norvegicus (Rat): Tph1 (P09810), Tph2 (Q8CGU9)
- Xenopus laevis (African clawed frog): tph1 (Q92142)

This is EC 1.14.16.4, tryptophan 5-monooxygenase.
Other names: indoleacetic acid-5-hydroxylase; L-tryptophan hydroxylase; tryptophan 5-hydroxylase; tryptophan hydroxylase
Class: Oxidoreductases (EC 1.-.-.-) > Acting on paired donors, with incorporation or reduction of molecular oxygen. The oxygen incorporated need not be derived from O2 (EC 1.14.-.-) > With reduced pteridine as one donor, and incorporation of one atom of oxygen (EC 1.14.16.-)
Comments:
- Activated by phosphorylation, catalyzed by a Ca(2+)-activated protein kinase.
- The 4a-hydroxytetrahydrobiopterin formed can dehydrate to 6,7-dihydrobiopterin, both spontaneously and by the action of EC 4.2.1.96.
- The 6,7-dihydrobiopterin can be enzymically reduced back to tetrahydrobiopterin, by EC 1.5.1.34, or slowly rearranges into the more stable compound 7,8-dihydrobiopterin.
